# Urushiol III
KEGG compound C10839
Also called: 3-(8,11-Pentadecadienyl)-1,2-benzenediol

Properties:
- Formula: C21H32O2
- Exact mass: 316.2402
- Mol weight: 316.48

Classification:
- Lipids > PK  Polyketides > PK15 Phenolic lipids > PK1502 Alkyl catechols and derivatives
- Phytochemical compounds > Others > Others > Others
- Natural toxins > Phytotoxins > Others > Others

Cross-references:
- CAS: 492-91-1
- PubChem: 13022
- KNApSAcK: C00002681
- NIKKAJI: J39.039I
